Reaction: 2 4-Amino-N,N-dimethylanilino radical + 2 H2O = 2 N,N-dimethyl-1,4-phenylenediamine + H2O2
Not balanced or not checked.
Compounds:
- 4-Amino-N,N-dimethylanilino radical (MNXM1137466; sabiorkM:32121)
- H2O (WATER; mnx:WATER), H2O, charge 0, SMILES [H]O[H]
- N,N-dimethyl-1,4-phenylenediamine (MNXM3664; chebi:15783), C8H12N2, charge 0, SMILES CN(C)C1=CC=C(N)C=C1
- H2O2 (MNXM732620; chebi:16240), H2O2, charge 0, SMILES [H]OO[H]

The same reaction in each source database:
- SABIO-RK: H2O2 + 2 N,N-Dimethyl-1,4-phenylenediamine = 2 H2O + 2 4-Amino-N,N-dimethylanilino radical

Names: peroxidase
EC numbers: 1.11.1.7 (peroxidase)
Source identifiers: SABIO-RK 15755
MetaNetX MNXR195142
